Pathway figure: Regulation of TGFB signaling by Dab2 and cholesterol
Paper: Dab2 inhibits the cholesterol-dependent activation of JNK by TGF-β. Keren E. Shapira, et al. Mol Biol Cell. 2014 May 15;25(10):1620-1628. PMC4019493, FIGURE 8:
Candidate Homo sapiens genes, from OCR of the figure and alias matching: TGFBR1, TGFB1, SMAD4, TGFBR2, MAPK8, SMAD9, TGFB2, TGFB3, CLTB, CLTC, SMAD2, SMAD3, MAPK9, SMAD7, SMAD6, CLTA, SMAD5, DAB2, SMAD1, MAPK10

Caption: A model for regulation of TGF-β signaling by Dab2 and cholesterol. TβRI is distributed in multiple plasma membrane domains, including CCPs and cholesterol-rich domains/caveolae. Although Smad signaling in response to TGF-β is not affected by TβRI localization to either domain, TGF-β stimulation of the JNK pathway is initiated mainly in the cholesterol-rich domains. Dab2, which binds both TβRI and clathrin, targets TβRI preferentially to CCPs, shifting the balance of TGF-β signaling such that Smad signaling is retained while JNK activation is diminished.
